MICAL2 (microtubule associated monooxygenase, calponin and LIM domain containing 2)
Homo sapiens, PhosphoSitePlus regulatory sites

Protein type: Adaptor/scaffold; EC 1.14.13.-
UniProt: O94851

Modified sites with a known effect (2):
- Y445 phosphorylation: LAERESLyRLLPQTT | process: carcinogenesis, induced; cell motility, induced; cell growth, induced; cytoskeletal reorganization | PMID 34750518
- Y463 phosphorylation: INKNFEQyTLDPGTR | process: carcinogenesis, induced; cell motility, induced; cell growth, induced; cytoskeletal reorganization | PMID 34750518
